Activation of the canonical NLRP3 inflammasome
NLRP3 Inflammasome From Bench to Bedside: New Perspectives for Triple Negative Breast Cancer. Margherita Sonnessa, et al. Front Oncol. 2020;10:1587. PMC7498644, F2

Activation of the canonical NLRP3 inflammasome. The NLRP3 inflammasome is activated in two steps. Signal 1: microbial ligands are recognized by TLR that leads to NF-κB pathway activation and pro-IL-1β and pro-IL-18 up-regulation. Signal 2: involves different PAMPs, DAMPs, ATP, and particulates that promote lysosomal damage, mitochondrial ROS production or K+ efflux, resulting in NLRP3 inflammasome complex assembly and activation. The NLRP3 inflammasome interacts with pro-caspase-1 and promotes its conversion into caspase-1, which catalyzes the proteolytic cleavage of pro-IL-1β and pro-IL-18, resulting in active IL-1β and IL-18. IL-1β and IL-18 are released into the extracellular space. NLRP3: Nucleotide-binding domain (NOD)-like receptor protein 3. TLR, Toll like receptor; NF-κB, nuclear factor-kappa Beta; pro-IL-1β, pro-interleukin 1 beta; pro-IL-18, pro-interleukin 18; PAMPs, pathogen-associated molecular patterns; DAMPs, danger-associated molecular patterns; and ROS, Reactive Oxygen Species. Some parts of this figure are from SMART Service Medical Art (Smart.servier.com).

Candidate Homo sapiens genes, from OCR of the figure and alias matching: IL1B, IL18, MYD88, NLRP3
Candidate Mus musculus genes, from OCR of the figure and alias matching: Il1b, Il18, Myd88, Nlrp3
